Pathway: protoheme biosynthesis
Organism: Xanthomonas campestris pv. campestris (strain ATCC 33913 / DSM 3586 / NCPPB 528 / LMG 568 / P 25)

Class: Porphyrin-containing compound metabolism

Sub-pathway: protoheme from protoporphyrin-IX
Step 1 of 1: Ferrochelatase, gene hemH (XCC4095), UniProt Q8P3H6, EC 4.98.1.1
  heme b + 2 H(+) = protoporphyrin IX + Fe(2+) [RHEA:22584]
  Location: Cytoplasm
  Function: Catalyzes the ferrous insertion into protoporphyrin IX.
  Evidence for the pathway: by sequence model
